Na, K-ATPase B subunit isoforms functional fates
The Na, K-ATPase β-Subunit Isoforms Expression in Glioblastoma Multiforme: Moonlighting Roles. Deborah Rotoli, et al. Int J Mol Sci. 2017 Nov;18(11):2369. PMC5713338, F6

Na, K-ATPase β subunit isoforms functional fates. (1) as a subunit of the plasma membrane sodium pump αβ protomer []. (2) as a component of the cell de-differentiation and proliferation regulatory path Src-B-Raf-MEK-ERK []. (3–4) transcriptional regulator as co-activator of RNA polymerase II, embedded either in the nuclear envelope (3) or intranuclear (4). (5) in the cytosol, ready to be disposed to the plasma membrane or, (6) to act as an adaptor of a transduction signal canonical pathway or, (7) constituting a piece of the podosome/invadosome system.
